conserved hypothetical protein (PA3208); also called ydjA

Organism: Pseudomonas aeruginosa PAO1
Location: Cytoplasmic Membrane
Specific function: oxidoreductase activity